FKBP3 (FK506 binding protein 3, 25kDa)
Signalling relations curated in SPIKE. Organism: Homo sapiens.

- Interacts with: MCC (Y2H) [PMID 17145710]; MDM2 (IP) [PMID 19166840]; TNIK (Y2H) [PMID 17145710]; YY1 (IP) [PMID 16189514]; HLA-B (Y2H) [PMID 17145710]; HDAC1 (IP) [PMID 16189514]